MNXR133560: carbonyl reductase (NADPH)

Reaction: 1-cyclohexenol (MNXM167495) + NADP(+) (MNXM5) = H(+) (MNXM1) + cyclohex-2-enone (MNXM4541) + NADPH (MNXM738702)
Mass and charge balanced.
EC numbers: 1.1.1.184 (carbonyl reductase (NADPH))

The same reaction in each source database:
- SABIO-RK 7936: H+ + NADPH + Cyclohex-2-enone = NADP+ + Cyclohex-2-en-3-ol
